Decrease, ATP production
Key event 1472, AOP-Wiki

Level of organisation: Cellular
Cell type: cell
Component: process ATP biosynthetic process (GO:0006754), object ATP (CHEBI:15422), action decreased
Upstream events: Increase, Uncoupling of photophosphorylation; Decrease, Photosynthesis; Decreased, mitochondrial oxidative phosphorylation
Downstream events: Decrease, Chlorophyll synthesis; Decrease, Reproduction; Decrease, Leaf development; Decrease, Growth
Taxa (evidence): Daphnia magna (high), Lemna minor (high), Chlamydomonas reinhardtii (high)
Life stages: All life stages (high)
Sex: Unspecific (high)

Part of:
- Reduction in photophosphorylation leading to growth inhibition in aquatic plants (AOP 245, as key event)
- Deposition of ionizing energy leading to population decline via inhibition of photosynthesis (AOP 386, as key event)
- Deposition of ionising energy leading to population decline via mitochondrial dysfunction (AOP 387, as key event)
- Oxygen-evolving complex damage leading to population decline via inhibition of photosynthesis (AOP 389, as key event)
- Binding to plastoquinone B site leading to decreased population growth rate via photosystem II inhibition (AOP 567, as key event)

How it works:
Decrease in ATP production refers to a reduced ability of cells to generate adenosine triphosphate (ATP), the main energy source for cellular processes. ATP is mainly produced in mitochondria, and its reduction typically reflects impaired energy metabolism. Lower ATP levels limit energy-dependent functions such as active transport, biosynthesis, and cell maintenance. If ATP production remains reduced, normal cellular function cannot be sustained, leading to cellular dysfunction or failure.

How it is measured or detected:
A decrease in ATP production is commonly measured by quantifying cellular ATP levels or by assessing the activity of ATP-producing pathways. Luciferase-based ATP assays are widely used to directly measure ATP concentrations, relying on the light emitted during the luciferase–luciferin reaction, which is proportional to ATP content (Lundin et al., 1976). Enzymatic assays targeting ATP synthase activity provide complementary information on the functional capacity of the mitochondrial phosphorylation machinery and have been applied to link electron transport efficiency with ATP synthesis rates (Allakhverdiev et al., 2005; Coulson et al., 2024).
ATP and other high-energy phosphates can also be quantified using ^31P nuclear magnetic resonance (NMR) spectroscopy, which allows non-destructive measurement of intracellular phosphorus metabolites and energy status (Hitchins et al., 2001). In addition, high-performance liquid chromatography (HPLC) methods enable sensitive and accurate separation and quantification of adenosine phosphates (ATP, ADP, AMP) in cell extracts, providing detailed information on cellular energy balance (Juarez-Facio et al., 2021)

Taxonomic applicability:
Taxonomic applicability domain
This key event is generally considered applicable to all organisms that rely on ATP as the universal cellular energy currency, including both prokaryotes and eukaryotes, as ATP production is a fundamental and conserved biological process.
Life stage applicability domain
This key event is considered applicable to all life stages, as continuous ATP production is required to support cellular maintenance, growth, development, and normal physiological function throughout the life cycle.
Sex applicability domain
This key event is considered sex-unspecific, as ATP production and utilization are essential cellular processes in both males and females and are not inherently dependent on sex-specific biology.

References:
Allakhverdiev, S.I., Nishiyama, Y., Takahashi, S., Miyairi, S., Suzuki, I. and Murata, N. (2005). Systematic analysis of the relation of electron transport and ATP synthesis to the photodamage and repair of photosystem II in Synechocystis. Plant Physiology, 137(1), 263–273.
Coulson, S.Z., Duffy, B.M. and Staples, J.F. (2024). Mitochondrial techniques for physiologists. Comparative Biochemistry and Physiology Part B: Biochemistry and Molecular Biology, 271, 110947.
Hitchins, S., Cieslar, J.M. and Dobson, G.P. (2001). ^31P NMR quantitation of phosphorus metabolites in rat heart and skeletal muscle in vivo. American Journal of Physiology – Heart and Circulatory Physiology, 281(2), H882–H887.
Juarez-Facio, A.T., Martin de Lagarde, V., Monteil, C., Vaugeois, J.M., Corbiere, C. and Rogez-Florent, T. (2021). Validation of a fast and simple HPLC-UV method for the quantification of adenosine phosphates in human bronchial epithelial cells. Molecules, 26(20).
Lundin, A., Rickardsson, A. and Thore, A. (1976). Continuous monitoring of ATP-converting reactions by purified firefly luciferase. Analytical Biochemistry, 75(2), 611–620.